SPOCK1 (Homo sapiens): relations recorded in Comparative Toxicogenomics Database
Pathway Commons computed the links between genes from records about chemicals. Many just mean that two genes share a chemical or a treatment in the cited papers.

SPOCK1 has its expression controlled by INS [PMID 28628672]; NOG [PMID 27188386]; TGFB1 [PMID 30165855].
SPOCK1 is affected by 17beta-estradiol [PMID 19619570, 30165855, 31614463]; 17beta-hydroxy-5alpha-androstan-3-one [PMID 29581250]; 2,3,7,8-tetrachlorodibenzodioxine [PMID 19619570, 24680724, 30203000, 33387578]; 2-methylcholine [PMID 21179406]; 3-isobutyl-1-methyl-7H-xanthine [PMID 28628672]; 4,4'-sulfonyldiphenol [PMID 31601247]; 5-fluorouracil [PMID 24737281]; Aflatoxin B2 alpha [PMID 30157460]; N(alpha)-methyl-L-tryptophan [PMID 31054353]; all-trans-retinoic acid [PMID 23724009]; aristolochic acid A [PMID 33212167]; benzo[a]pyrene [PMID 27901495, 30157460]; benzo[e]pyrene [PMID 30157460]; bis(2-ethylhexyl) phthalate [PMID 31163220]; bisphenol A [PMID 28628672, 29275510, 30816183, 34947998]; chloropicrin [PMID 28476498]; cisplatin [PMID 20705681, 27392435]; cobalt dichloride [PMID 19320972, 22202117]; curcumin [PMID 21594647]; dexamethasone [PMID 28628672]; dorsomorphin [PMID 27188386]; doxorubicin [PMID 29803840]; entinostat [PMID 27188386]; enzalutamide [PMID 29581250]; indometacin [PMID 28628672].
SPOCK1 is affected by leflunomide [PMID 28988120]; methapyrilene [PMID 30157460]; nickel sulfate [PMID 22714537]; ochratoxin A [PMID 29098329]; paclitaxel [PMID 20705681]; sodium arsenite [PMID 28589171, 34032870]; sunitinib [PMID 31533062]; temozolomide [PMID 31758290]; thapsigargin [PMID 22378314]; trichostatin A [PMID 24935251]; triclosan [PMID 30510588]; tunicamycin [PMID 22378314]; valproic acid [PMID 23179753, 24383497, 24935251, 25979313, 26272509, 27188386 and 2 more]; zinc dichloride [PMID 22202117]; zoledronic acid [PMID 24714768].